mecoprop
Mya arenaria, Comparative Toxicogenomics Database, MeSH C008340

Interactions in context:
- [2,4-Dichlorophenoxyacetic Acid co-treated with mecoprop co-treated with Dicamba] results in decreased activity of ACHE protein (PMID 20853449)
- [2,4-Dichlorophenoxyacetic Acid co-treated with mecoprop co-treated with Dicamba] results in increased activity of CAD protein (PMID 20853449)
- [2,4-Dichlorophenoxyacetic Acid co-treated with mecoprop co-treated with Dicamba] results in decreased activity of CAT protein (PMID 20853449)

Effects on cell and tissue processes:
- [2,4-Dichlorophenoxyacetic Acid co-treated with mecoprop co-treated with Dicamba] results in increased cytochrome-c oxidase activity, in Tissues (PMID 20853449)
- [2,4-Dichlorophenoxyacetic Acid co-treated with mecoprop co-treated with Dicamba] results in decreased hemocyte proliferation, in Tissues (PMID 20853449)
- [2,4-Dichlorophenoxyacetic Acid co-treated with mecoprop co-treated with Dicamba] results in decreased phagocytosis, in Tissues (PMID 20853449)
- [2,4-Dichlorophenoxyacetic Acid co-treated with mecoprop co-treated with Dicamba] results in decreased superoxide dismutase activity, in Tissues (PMID 20853449)
